zeaxanthin biosynthesis (MetaCyc pathway; reactions matched in BKMS-react)

1. beta-carotene + 2 reduced ferredoxin [iron-sulfur] cluster + H+ + O2 = beta-cryptoxanthin + 2 oxidized ferredoxin [iron-sulfur] cluster + H2O
   enzyme:  (EC 1.14.13); beta-carotene 3-hydroxylase (EC 1.14.15.24) [Arabidopsis thaliana BETA-OHASE 1, BETA-OHASE 2]; no enzyme assigned;  (EC 1.14)
   note: the first step of two-step reaction (see R09747, R07558+R07559); Requires ferredoxin and Fe(II). Also acts on other carotenoids with a β-end group. In some species canthaxanthin is the preferred substrate.  The enzyme catalyzes two successive reactions. The overall reaction is  |FRAME: RXN1F-152|; natural substrates, generic, protein
   ids: KEGG R07558; MetaCyc RXN-8025; BRENDA BR49602
2. beta-cryptoxanthin + 2 reduced ferredoxin [iron-sulfur] cluster + H+ + O2 = zeaxanthin + 2 oxidized ferredoxin [iron-sulfur] cluster + H2O
   enzyme: no enzyme assigned;  (EC 1.14);  (EC 1.14.13); beta-carotene 3-hydroxylase (EC 1.14.15.24) [Arabidopsis thaliana BETA-OHASE 1, BETA-OHASE 2]
   note: the second step of two-step reaction (see R09747, R07558+R07559); Requires ferredoxin and Fe(II). Also acts on other carotenoids with a β-end group. In some species canthaxanthin is the preferred substrate.  The enzyme catalyzes two successive reactions. The overall reaction is  |FRAME: RXN1F-152|; natural substrates, generic, protein
   ids: KEGG R07559; MetaCyc RXN-8026; BRENDA BR49603
Gene names in square brackets are Swiss-Prot proteins with that EC number.